Organisms with evidence: Chlamydomonas reinhardtii
Source: PlantCyc 17.0

Reactions in order:
1. phosphate + acetyl-CoA + ADP <=> coenzyme A + acetate + ATP (EC 6.2.1.13)
   no enzyme is linked to this step in the database

The pathway described above is: acetate and ATP formation from acetyl-CoA II

Identifier: PWY-5535
Pathway class: Fermentation to Acetate
References: PMID 21941, 8830684, 13076, 8557109, 3090435, 8257282, 15556705, 11409546

Summary:
Summary from MetaCyc: General Background Acetate production from acetyl-CoA can occur via several distinct pathways, which are found in different organisms. Many eubacteria produce acetate from acetyl CoA via a two-step pathway in which acetyl phosphate occurs as an intermediate (see acetate formation from acetyl-CoA I) [PMID 21941]. The second reaction, catalyzed by acetate kinase, results in the generation of ATP from ADP. In archea [PMID 8830684], some eubacteria (such as Selenomonas ruminantium ), and amitochondriate protists (such as Entamoeba histolytica [PMID 13076] and Giardia intestinalis [PMID 8557109]) acetate is produced from acetyl CoA in a single step via the enzyme acetate-CoA ligase (ADP-forming). In this process, the formation of acetate from acetyl CoA concomitantly produces ATP from ADP (see acetate formation from acetyl-CoA II). A third pathway (acetate formation from acetyl-CoA III (succinate)) is found in a diverse group of organisms, which includes the hydrogenosome-containing trichomonads (such as Tritrichomonas suis and Trichomonas vaginalis [PMID 3090435]), some anaerobic fungi (such as Neocallimastix sp. LM-2[PMID 8257282]), the parasitic helminth Fasciola hepatica [PMID 681067, 421954, 8885873] and the trypanosomatides [PMID 9501211, 15326192]. Theser organisms produce acetate from acetyl CoA by acetyl:succinate CoA-transferase (ASCT), an enzyme that transfers the CoA group from acetyl-CoA to succinate, producing succinyl-CoA. succinyl-CoA is restored to succinate by succinyl-CoA synthetase, a TCA cycle enzyme that generates ATP from ADP. About This Pathway The thermophilic archaeon Pyrococcus furiosus is a strict anaerobe, capable of utilizing pyruvate, sugars and complex organic compounds as carbon and energy sources. When sulfur is available, the organism uses it as an electron acceptor for anaerobic respiration. When sulfur is not available, it can grow by fermentation of peptides, carbohydrates, and pyruvate. Pyrococcus furiosus employs a modified glycolytic pathway for the catabolism of sugars, as shown in the pathway glycolysis V (Pyrococcus) [PMID 8830684, 9119024]. acetyl-CoA is converted to acetate in a single step, catalyzed by the enzyme acetate-CoA ligase (ADP-forming). In most other organisms, this conversion is catalyzed in two steps, via acetyl phosphate. The same pathway has also been described in halophilic archaea, including Haloarcula marismortui [PMID 15556705], Halococcus saccharolyticus, Haloferax volcanii and Halorubrum saccharovorum [PMID 11409546]. When these organisms grow on glucose they form acetate in a reaction catalyzed by acetate-CoA ligase (ADP-forming). The acetate is excreted into the medium. In stationary phase the cells consume the excreted acetate, in a pathway that involves its conversion back to acetyl-CoA. This reverse reaction is not catalyzed by acetate-CoA ligase (ADP-forming), but by acetyl-CoA synthetase (AMP-forming) (see acetate conversion to acetyl-CoA) [PMID 11409546]. Similar pathways from pyruvate to acetate have also been described in the eukaryotic human parasite Entamoeba histolytica [PMID 13076], and in the eubacterium Selenomonas ruminantium [PMID 3141385].
